Drug group: Abediterol
KEGG drug group DG01232

## Class
* Cardiovascular agent
* DG01456  Adrenergic receptor agonist
* DG01455  beta-Adrenergic receptor agonist
* DG01452  beta2-Adrenergic receptor agonist

## Members
* D10219  Abediterol (USAN/INN)
* D10220  Abediterol napadisylate (USAN)
